(+)-(1(10)E,4E,6S,7R)-germacradien-6-ol synthase
Rhea reaction RHEA:12192

Enzyme classification: EC 4.2.3.166, (+)-(1(10)E,4E,6S,7R)-germacradien-6-ol synthase
Equation: (2E,6E)-farnesyl diphosphate + H2O = (+)-(1(10)E,4E,6S,7R)-germacradien-6-ol + diphosphate
Left side:
- (2E,6E)-farnesyl diphosphate [2-trans,6-trans-farnesyl diphosphate(3−)]: CHEBI:175763; formula C15H25O7P2, charge -3; SMILES CC(C)=CCC/C(C)=C/CC/C(C)=C/COP(=O)([O-])OP(=O)([O-])[O-]
- H2O [water]: CHEBI:15377; formula H2O, charge 0; SMILES O
Right side:
- (+)-(1(10)E,4E,6S,7R)-germacradien-6-ol: CHEBI:137564; formula C15H26O, charge 0; SMILES C/C1=C\[C@@H](O)[C@@H](C(C)C)CC/C(C)=C/CC1
- diphosphate [diphosphate(3−)]: CHEBI:33019; formula HO7P2, charge -3; SMILES O=P([O-])([O-])OP(=O)([O-])O
Reaction SMILES (left to right): CC(C)=CCC/C(C)=C/CC/C(C)=C/COP(=O)([O-])OP(=O)([O-])[O-].[H]O[H]>>C/C1=C\[C@@H](O)[C@@H](C(C)C)CC/C(C)=C/CC1.O=P([O-])([O-])OP(=O)([O-])O
Status: approved, chemically balanced.
Cross-references: MetaCyc RXN-18793; KEGG R11831

Enzymes curated in Swiss-Prot (1 proteins, 1 organisms):
- Streptomyces pratensis (strain ATCC 33331 / IAF-45CD): Sfla_1617, (+)-(1(10)E,4E,6S,7R)-germacradien-6-ol synthase (E8W6C7)

Literature: PMID:26361082
